Organism: Shigella flexneri serotype 5b (strain 8401)

Sub-pathway: S-adenosyl-L-methionine from L-methionine
Step 1 of 1: S-adenosylmethionine synthase, gene metK (SFV_2996), UniProt Q0T0V0, EC 2.5.1.6
  L-methionine + ATP + H2O = S-adenosyl-L-methionine + phosphate + diphosphate [RHEA:21080]
  Cofactors: Mg(2+), K(+)
  Location: Cytoplasm
  Evidence for the pathway: by sequence model

Pathway: S-adenosyl-L-methionine biosynthesis (amino-acid biosynthesis) in Shigella flexneri serotype 5b (strain 8401).
